An enzyme class
Reactions measured:
- O2 + Reduced flavoprotein + Alkane <-> H2O + Oxidized flavoprotein + ROH
- O2 + Reduced flavoprotein + Melatonin <-> H2O + Oxidized flavoprotein + 6-Hydroxymelatonin
- O2 + Reduced flavoprotein + Fatty acid <-> H2O + Oxidized flavoprotein + alpha-Hydroxy fatty acid
- H2O + Parathion <-> Hydrogen sulfide + Paraoxon
- NADH + H+ + Cytochrome c <-> NAD+ + Reduced cytochrome c
- H+ + NADPH + O2 + 7-Ethoxycoumarin <-> H2O + NADP+ + 3-Hydroxy-7-ethoxycoumarin
- H+ + NADPH + O2 + 7-Ethoxycoumarin <-> H2O + NADP+ + Acetaldehyde + Umbelliferone
- H+ + NADPH + O2 + 7-Methoxycoumarin <-> H2O + NADP+ + 3-Hydroxy-7-methoxycoumarin
- H+ + NADPH + O2 + 7-Methoxycoumarin <-> H2O + NADP+ + Formaldehyde + Umbelliferone
- H+ + NADPH + O2 + Coumarin <-> H2O + NADP+ + Umbelliferone
- H+ + NADPH + O2 + Retinoate <-> H2O + NADP+ + 4-Hydroxyretinoic acid
- H+ + NADPH + O2 + Progesterone <-> H2O + NADP+ + 11-Deoxycorticosterone
- H+ + NADPH + O2 + 4-Methyl-N-methyl-N-(2-phenyl-2H-pyrazol-3-yl)-benzene sulfonamide <-> H2O + NADP+ + 4-Hydroxymethyl-N-methyl-N-(2-phenyl-2H-pyrazol-3-yl)-benzene sulfonamide
- Methadone <-> Methanol + 2-Ethylidene-1,5-dimethyl-3,3-diphenylpyrrolidine
- H+ + NADPH + O2 + Benzo[a]pyrene-7,8-diol <-> H2O + NADP+ + Benzo[a]pyrene-7,8-dihydrodiol-9,10-oxide
- H+ + NADPH + O2 + Testosterone <-> H2O + NADP+ + Formate + Estradiol-17beta
- H+ + NADPH + O2 + Androst-4-ene-3,17-dione <-> H2O + NADP+ + Formate + Estrone
- H+ + NADPH + Androst-4-ene-3,17-dione <-> H2O + NADP+ + Formate + Estrone
- H+ + NADPH + O2 + (-)-Camphor <-> H2O + NADP+ + (-)-exo-5-Hydroxycamphor
- O2 + Reduced flavoprotein + 5-Methoxy-N,N-diisopropyltryptamine <-> H2O + Methanol + Oxidized flavoprotein + 5-Hydroxy-N,N-diisopropyltryptamine
- H+ + NADPH + O2 + 7-Ethoxy-4-trifluoromethylcoumarin <-> Ethanol + NADP+ + 4-(Trifluoromethyl)umbelliferone
- O2 + Reduced flavoprotein + (+)-Bunitrolol <-> H2O + Oxidized flavoprotein + (+)-4-Hydroxybunitrolol
- O2 + Reduced flavoprotein + Debrisoquin <-> H2O + Oxidized flavoprotein + 4-Hydroxydebrisoquin
- O2 + Reduced flavoprotein + (-)-Bunitrolol <-> H2O + Oxidized flavoprotein + (-)-4-Hydroxybunitrolol
- H+ + NADPH + O2 + 7-Ethoxyresorufin <-> Ethanol + NADP+ + Resorufin
- O2 + Reduced flavoprotein + 5-Methoxy-N,N-diisopropyltryptamine <-> H2O + 2-Propanol + Oxidized flavoprotein + 5-Methoxy-N-isopropyltryptamine
- O2 + Reduced flavoprotein + 5-Methoxy-N,N-diisopropyltryptamine <-> H2O + Oxidized flavoprotein + 6-Hydroxy-5-methoxy-N,N-diisopropyltryptamine
- 2 O2 + 2 4-Chloroindole <-> 2 H2O + 4,4'-Dichloroindigo
- 2 O2 + 2 Indole <-> 2 H2O + Indigo Blue
- 2 O2 + 2 4-Benzyloxy-indole <-> 2 H2O + 4-Benzyloxy-2-(4'-benzyloxy-1',7'-dihydro-7'-oxo-6'H-indol-6'-ylidene)indolin-3-one
- 2 O2 + 2 5-Benzyloxy-indole <-> 2 H2O + 5,5'-Dibenzyloxy-indirubin
- O2 + Reduced flavoprotein + 1-(3-Trifluoromethylphenyl)piperazine <-> H2O + Oxidized flavoprotein + Hydroxy-TFMPP
- H+ + NADPH + 2alpha-Methyl-19-hydroxyandrost-4-ene-3,17-dione <-> NADP+ + 2alpha-Methyl-19-oxoandrost-4-ene-3,17-dione
- H+ + NADPH + O2 + 2alpha-Methylandrost-4-ene-3,17-dione <-> H2O + NADP+ + 2alpha-Methyl-19-hydroxyandrost-4-ene-3,17-dione
- H+ + NADPH + O2 + 2alpha-Methyl-19-oxoandrost-4-ene-3,17-dione <-> H2O + NADP+ + Formate + 2-Methylestrone
- H+ + NADPH + Cytochrome c <-> NADP+ + Reduced cytochrome c
- NADP+ + Bufuralol <-> H+ + NADPH + 1-Hydroxy bufuralol
- H+ + NADPH + O2 + Dodecanoate <-> H2O + NADP+ + Hydroxylated dodecanoate
- H+ + NADPH + O2 + Myristic acid <-> H2O + NADP+ + Hydroxylated tetradecanoate
- H+ + NADPH + O2 + Palmitate <-> H2O + NADP+ + Hydroxylated hexadecanoate
- H+ + NADPH + O2 + Palmitoleic acid <-> H2O + NADP+ + Hydroxylated palmitoleic acid
- H+ + NADPH + O2 + Stearate <-> H2O + NADP+ + Hydroxylated stearic acid
- H+ + NADPH + O2 + Linoleate <-> H2O + NADP+ + Hydroxylated linoleate
- H+ + NADPH + O2 + 12-Methyl-tetradecanoic acid <-> H2O + NADP+ + Hydroxylated 12-methyl-tetradecanoic acid
- H+ + NADPH + O2 + 13-Methyl-tetradecanoic acid <-> H2O + NADP+ + Hydroxylated 13-methyl-tetradecanoic acid
- H+ + NADPH + O2 + Palmitate <-> H2O + NADP+ + Hydroxylated palmitic acid
- H+ + NADPH + O2 + Phytanate <-> H2O + NADP+ + Hydroxylated phytanate
- H+ + NADPH + O2 + 14-Methyl-pentadecanoic acid <-> H2O + NADP+ + Hydroxylated 14-methyl-pentadecanoic acid
- H+ + NADPH + O2 + 15-Methyl-palmitic acid <-> H2O + NADP+ + Hydroxylated 15-methyl-palmitic acid
- H+ + NADPH + O2 + Arachidonate <-> H2O + NADP+ + Hydroxylated arachidonic acid
- H+ + NADPH + O2 + Deltamethrin <-> H2O + NADP+ + Hydroxydeltamethrin
- H+ + NADPH + O2 + Esfenvalerate <-> H2O + NADP+ + Hydroxyesfenvalerate
- H+ + NADPH + O2 + Phenacetin <-> H2O + Ethanol + NADP+ + Acetaminophen
- H+ + NADPH + O2 + Estradiol-17beta <-> H2O + NADP+ + 2-Hydroxyestradiol-17beta
- H+ + NADPH + O2 + Estradiol-17beta <-> H2O + NADP+ + 4-Hydroxyestradiol-17beta
- H+ + NADPH + O2 + 9,11-Epoxymethano-prostaglandin H2 <-> H2O + NADP+ + 19-Hydroxy-(9,11-epoxymethano)-prostaglandin H2
- H+ + NADPH + O2 + 2-Amino-2,4-dimethylimidazo[4,5-f]quinoline <-> H2O + NADP+ + 2-Hydroxyamino-2,4-dimethylimidazo[4,5-f]quinoline
- H+ + NADPH + O2 + 2-Amino-3,8-dimethylimidazo[4,5-f]quinoxaline <-> H2O + NADP+ + 2-Hydroxyamino-3,8-dimethylimidazo[4,5-f]quinoxaline
- H+ + NADPH + O2 + 2-Amino-3-methylimidazo[4,5-f]quinoline <-> H2O + NADP+ + 2-Hydroxyamino-3-methylimidazo[4,5-f]quinoline
- H+ + NADPH + O2 + 2-Amino-1-methyl-6-phenylimidazo[4,5-b]pyridine <-> H2O + NADP+ + 2-Hydroxyamino-1-methyl-6-phenylimidazo[4,5-b]pyridine
- H+ + NADPH + O2 + 2-Amino-6-methyldipyrido[1,2-a:3',2'-d]imidazole <-> H2O + NADP+ + 2-Hydroxyamino-6-methyldipyrido[1,2-a:3',2'-d]imidazole
- Skatole <-> Hydrogen + 3-Methyleneindolenine
- H+ + NADPH + O2 + Testosterone <-> H2O + NADP+ + 6beta-Hydroxytestosterone
- H+ + NADPH + O2 + Progesterone <-> H2O + NADP+ + 6beta-Hydroxyprogesterone
- H+ + NADPH + O2 + Progesterone <-> H2O + NADP+ + 16alpha-Hydroxyprogesterone
- H+ + NADPH + O2 + 7-Methoxyresorufin <-> Methanol + NADP+ + Resorufin
- H+ + NADPH + O2 + Aflatoxin B1 <-> H2O + NADP+ + exo-Aflatoxin B1-8,9-epoxide
- H+ + NADPH + O2 + Aflatoxin B1 <-> H2O + NADP+ + Aflatoxin Q1
- H+ + NADPH + O2 + Nifedipine <-> H2O + NADP+ + Oxidized nifedipine
- H+ + NADPH + O2 + Bufuralol <-> H2O + NADP+ + 1-Hydroxy bufuralol
- H+ + NADPH + O2 + Tolbutamide <-> H2O + NADP+ + Hydroxytolbutamide
- H+ + NADPH + O2 + 7-Benzyloxyresorufin <-> NADP+ + Benzaldehyde + Resorufin
- O2 + Bisdesoxyolaquindox <-> H2O + Bisdesoxyolaquindox-2'-carboxyl acid
- O2 + Bisdesoxyolaquindox <-> H2O + Glycolaldehyde + 3-Methylquinoxaline 2-carboxamide
- H+ + NADPH + O2 + Fenthion <-> H2O + NADP+ + Fenthion-sulfoxide
- H+ + NADPH + O2 + Fenthion <-> H2O + NADP+ + Sulfur + Fenthion-oxon
- H+ + NADPH + O2 + Fenthion-sulfoxide <-> H2O + NADP+ + Fenthion-sulfone
- O2 + Scoparone <-> Unknown + 3-[4-Methoxy-p-(3,6)-benzoquinone]-2-propenoate
- H+ + NADPH + O2 + Nicotine <-> 2 H+ + H2O + NADP+ + Cotinine
- H+ + NADPH + O2 + Aflatoxin B1 <-> H2O + NADP+ + Aflatoxin M1
- H+ + NADPH + O2 + Aflatoxin B1 <-> H2O + NADP+ + Aflatoxin B1-8,9-epoxide
- H+ + NADPH + O2 + Aminopyrine <-> H2O + NADP+ + Formaldehyde + Noramidopyrine
- H+ + NADPH + O2 + Aniline <-> H2O + NADP+ + 4-Hydroxyaniline
- H+ + NADPH + O2 + Retinol <-> H2O + NADP+ + all-trans-Retinal
- H+ + NADPH + O2 + all-trans-Retinal <-> H2O + NADP+ + Retinoate
- H+ + NADPH + O2 + 7,12-Dimethylbenzo[a]anthracene <-> Unknown + H2O + NADP+
- H+ + NADPH + O2 + Cyclophosphamide <-> H2O + NADP+ + 4-Hydroxycyclophosphamide
- H+ + NADPH + O2 + 7-Benzyloxy-4-trifluoromethylcoumarin <-> NADP+ + Benzaldehyde + 4-(Trifluoromethyl)umbelliferone
- H+ + NADPH + O2 + 7-Benzyloxyquinoline <-> H2O + NADP+ + Benzaldehyde + 7-Hydroxyquinoline
- NADPH + O2 + Paclitaxel <-> H2O + NADP+ + 6-alpha-Hydroxypaclitaxel
- NADPH + O2 + Amodiaquine <-> H2O + NADP+ + N-desethyl Amodiaquine
- NADPH + 2 Hexacyanoferrate(III) <-> H+ + NADP+ + 2 Hexacyanoferrate(II)
- NADPH + O2 + Fimasartan <-> H2O + NADP+ + Fimasartan S-oxide
- NADPH + O2 + Fimasartan <-> H2O + NADP+ + 1-Hydroxybutyl fimasartan
- NADPH + O2 + Fimasartan <-> H2O + NADP+ + Hydroxybutyl fimasartan
- NADPH + O2 + Fimasartan <-> H2O + NADP+ + 4-Hydroxybutyl fimasartan
- NADPH + O2 + Fimasartan <-> H2O + NADP+ + BR-A-557
- NADPH + O2 + Fimasartan <-> H2O + NADP+ + BR-A-535
- H+ + NADPH + O2 + Diclofenac <-> H2O + NADP+ + 4'-Hydroxydiclofenac
- H+ + NADPH + O2 + Losartan <-> H2O + NADP+ + Losartan carboxylic acid
- O2 + [reduced NADPH-hemoprotein reductase] + 1,4-Cineole <-> H2O + [oxidized NADPH-hemoprotein reductase] + 2-exo-Hydroxy-1,4-cineole
- O2 + Glimepiride + [reduced NADPH-hemoprotein reductase] <-> H2O + [oxidized NADPH-hemoprotein reductase] + Hydroxyglimepiride
- O2 + Gliclazide + [reduced NADPH-hemoprotein reductase] <-> H2O + [oxidized NADPH-hemoprotein reductase] + Methylhydroxygliclazide
- Coumarin + CYP2A6 <-> Enzyme-Coumarin complex
- Xanthotoxin + CYP2A6 <-> Enzyme-Methoxsalen complex
- Dodecanoate + CYP102A5 <-> Enzyme-ligand complex
- Palmitate + CYP102A5 <-> Enzyme-ligand complex
- Palmitoleic acid + CYP102A5 <-> Enzyme-ligand complex
- Linoleate + CYP102A5 <-> Enzyme-ligand complex
- CYP102A5 + N-Lauroylglycine <-> Enzyme-ligand complex
- CYP102A5 + N-Myristoylglycine <-> Enzyme-ligand complex
- CYP102A5 + N-Palmitoylglycine <-> Enzyme-ligand complex
- H+ + NADPH + O2 + Retinoate <-> H2O + NADP+ + 4-Oxoretinoic acid
- H+ + NADPH + O2 + Retinoate <-> H2O + NADP+ + 18-Hydroxyretinoic acid
- H+ + NADPH + O2 + Retinoate <-> H2O + NADP+ + 5,6-Epoxyretinoic acid
- H+ + NADPH + O2 + beta-Eudesmol <-> H2O + NADP+ + oxidized beta-Eudesmol
- H+ + NADPH + O2 + Estradiol-17beta <-> H2O + NADP+ + Estriol
- H+ + NADPH + O2 + Estrone <-> H2O + NADP+ + 2-Hydroxyestrone
- H+ + NADPH + O2 + Estrone <-> H2O + NADP+ + 4-Hydroxyestrone
- H+ + NADPH + O2 + Estrone <-> H2O + NADP+ + 16alpha-Hydroxyestrone

EC 1.14.14.1, unspecific monooxygenase (SABIO-RK enzyme)
Other names: substrate,reduced-flavoprotein:oxygen oxidoreductase (RH-hydroxylating or -epoxidizing); microsomal monooxygenase; xenobiotic monooxygenase; aryl-4-monooxygenase; aryl hydrocarbon hydroxylase; microsomal P-450; flavoprotein-linked monooxygenase; flavoprotein monooxygenase
Class: Oxidoreductases > Acting on paired donors with incorporation of molecular oxygen > With reduced flavin or flavoprotein as one donor, and incorporation of one atom of oxygen